Caffeine biosynthetic pathway in C
The Structure of Two N-Methyltransferases from the Caffeine Biosynthetic Pathway. Andrew A. McCarthy, et al. Plant Physiol. 2007 Jun;144(2):879-889. PMC1914188, F1

Caffeine biosynthetic pathway in C. canephora ‘robusta’. The first (1), third (3), and fourth (4) steps are N-methylations and the second (2) step is cleavage of Rib. Water is depicted as the proton acceptor for nitrogens accepting the reactive methyl group from SAM to produce an oxonium ion (H3O+). Italic letters highlight the atom undergoing methylation and the transferred groups are highlighted in bold.
